Pathway figure: Molecular classification of invasive ductalbreast cancer
Paper: Preinvasive Breast Cancer. Dennis C. Sgroi. Annu Rev Pathol. ;5:193-221. PMC3918415, F5

Caption: Molecular classification of invasive ductalbreast cancer. Genetic and gene-expression data classify invasive ductal carcinomas into two distinct molecular biological and clinicopathological pathways. (a) The low grade-like gene-expression molecular pathway is characterized by chromosome 16q loss, predominant estrogen receptor (ER) and progesterone receptor (PR) expression (ER+, PR+) and a low-grade gene-expression profile populated with genes associated with ER positivity (ER+). (b) The high grade-like gene-expression molecular pathway is characterized by loss of chromosome 13q, gain of 11q13 and/or amplification of 17q12, infrequent expression of ER and PR, and a high grade-like gene-expression signature populated with genes associated with cell cycle, centrosomal function and DNA repair. The low-grade tumors express a unique set of genes that are rarely expressed in high-grade tumors, and vice versa. The luminal A and luminal B subtypes constitute the majority of invasive breast cancers in the low grade-like gene-expression molecular pathway and generally display indolent clinical behavior, whereas the human epidermal growth receptor 2 (HER2) and basal subtypes constitute the majority of cancers in the high grade-like pathway and generally display an aggressive clinical behavior. Light blue rectangles denote morphological ductal subtypes. Abbreviations: HER+(−), presence (absence) of immunohistological expression or HER gene amplification: IDC, invasive ductal carcinoma; –16q, loss of chromosome 16q; +1q, gain of chromosome 1q; –13q, loss of chromosome 13q; +11q13, gain of chromosomal region 11q13; +17q12, amplification of chromosomal region 17q12.
